furan
Homo sapiens, Comparative Toxicogenomics Database, MeSH C039281

Effects on cell and tissue processes:
- furan affects ATP metabolic process, in Hepatocytes, Cells, Cultured (PMID 32544017)
- [furan affects ATP metabolic process] which results in decreased abundance of Adenosine Triphosphate, in Hepatocytes, Cells, Cultured (PMID 32544017)
- furan results in increased cell death, in Hepatocytes, Cells, Cultured (PMID 32544017)
- furan results in decreased cellular metabolic process, in Hepatocytes, Cells, Cultured (PMID 32544017)
- furan results in increased DNA modification, in Hepatocytes, Cells, Cultured (PMID 32544017)
- [furan results in increased DNA modification] which results in increased abundance of 8-Hydroxy-2'-Deoxyguanosine, in Hepatocytes, Cells, Cultured (PMID 32544017)
- furan affects glutathione metabolic process, in Hepatocytes, Cells, Cultured (PMID 32544017)
- [furan affects glutathione metabolic process] which affects the abundance of Glutathione, in Hepatocytes, Cells, Cultured (PMID 32544017)
- furan results in increased negative regulation of mitotic cell cycle, in Hep G2 Cells (PMID 26198647)
- furan results in increased protein oxidation, in Hepatocytes, Cells, Cultured (PMID 32544017)
